ASG1 (SGD:S000001392)
Organism: Saccharomyces cerevisiae S288C
Type: Gene Ontology causal activity model

Annotated activities:
- ASG1 has DNA-binding transcription factor activity, RNA polymerase II-specific; part of fatty acid homeostasis [mutant phenotype: PMID 26875874]
- ASG1 has sequence-specific DNA binding [high throughput direct assay: PMID 19111667, PMID 19158363]
- ASG1 has zinc ion binding [automatically integrated combinatorial: PMID 30358795]
Other statements:
- ASG1 (located in nucleus) [high throughput direct assay: PMID 14562095]